# Contact laxative
KEGG drug group DG01765

Class:
Gastrointestinal agent
DG01770  Laxative

Members:
Oxyphenisatine
D08326  Oxyphenisatine (INN)
D05320  Oxyphenisatin acetate (USAN)
Bisacodyl
D00245  Bisacodyl (JP17/USP/INN)  <JP>
D03129  Bisacodyl tannex (USAN)
D07107  Dantron (INN)
Phenolphthalein
D05456  Phenolphthalein (INN)
D06516  Phenolphthalein, yellow
Castor oil
D06462  Castor oil (JP17/USP)  <JP>
D03418  Aromatic castor oil (JP17)  <JP>
D02171  Sennosides (USP)  <JP/US>
D04396  Cascara sagrada (USP)  <JP>
Sodium picosulfate
C13072  Sodium picosulfate
D01612  Sodium picosulfate hydrate (JP17)  <JP>
Bisoxatin
D07531  Bisoxatin (INN)
D01191  Bisoxatin acetate (JAN/USAN)

Comment:
Laxatives
ATC code:
